lactate oxidation (LCTACACAT-PWY)

Organism: Pseudomonas aeruginosa PAO1
Source: PAMDB

Reactions of these enzymes among the pathway's metabolites
1. acetyl-CoA + dihydrolipoamide <= S-acetyldihydrolipoamide + coenzyme A; enzyme: probable pyruvate dehydrogenase E1 component, alpha subunit (PA3417), probable pyruvate dehydrogenase E1 component, beta chain (PA3416), probable dihydrolipoamide acetyltransferase (PA3415)

Proteins
L-lactate dehydrogenase [cytochrome] (lldD, PA4771); L-lactate dehydrogenase (lldA, PA2382); Dihydrolipoyllysine-residue acetyltransferase component of pyruvate dehydrogenase complex (aceF, PA5016); Pyruvate dehydrogenase E1 component (aceE, PA5015); Acetate kinase (ackA, PA0836); probable pyruvate dehydrogenase E1 component, alpha subunit (PA3417); probable pyruvate dehydrogenase E1 component, beta chain (PA3416); probable dihydrolipoamide acetyltransferase (PA3415)

Metabolites
Hydrogen ion; ADP; ATP; NADH; NAD+; phosphate; coenzyme A; Carbon dioxide; acetate; acetyl-CoA; pyruvate; (S)-lactate; acetyl phosphate; dihydrolipoamide; lipoamide; S-Acetyldihydrolipoamide